1,4-dihydroxy-2-naphthoate biosynthesis in Shewanella putrefaciens (strain CN-32 / ATCC BAA-453)

Class: Quinol/quinone metabolism

Sub-pathway: 1,4-dihydroxy-2-naphthoate from chorismate
Step 2 of 7: 2-succinyl-5-enolpyruvyl-6-hydroxy-3-cyclohexene-1-carboxylate synthase, gene menD (Sputcn32_0310), UniProt A4Y259, EC 2.2.1.9
  isochorismate + 2-oxoglutarate + H(+) = 5-enolpyruvoyl-6-hydroxy-2-succinyl-cyclohex-3-ene-1-carboxylate + CO2 [RHEA:25593]
  Cofactors: Mg(2+), Mn(2+), thiamine diphosphate
  Evidence for the pathway: by sequence model
